Causal activity model. Organism: Danio rerio.

1. activity of chst6 [PMID 39642091]
   is causally upstream of or within cornea development in camera-type eye [PMID 39642091]
2. activity of chst6 [PMID 39642091]
   is causally upstream of or within regulation of bone development [PMID 39642091]

Gene products: chst6

Model: Cornea development in camera-type eye enabled by chst6 Drer